Complex: High-throughput cluster 32
Organism: Saccharomyces cerevisiae S288C
Source: YHTP2008, clusters from affinity purification and mass spectrometry

Subunits:
- HSP26
- TFP1
- VMA10
- VMA13
- VMA2
- VMA4
- VMA5
- VMA7
- VMA8

Related known complex: H+-transporting ATPase, vacuolar